Pathway figure: Review on Performance of Aspergillus and Penicillium Species in Biodegradation of Organochlorine and Organophosphorus Pesticides
Paper: Review on Performance of Aspergillus and Penicillium Species in Biodegradation of Organochlorine and Organophosphorus Pesticides. Peter Matúš, et al. Microorganisms. 2023 Jun;11(6). PMC10305620, F2

Caption: Proposed metabolic pathway for the degradation of methyl parathion by Aspergillus and Penicillium fungal strains
